A human disease entry

Genes
(TPDS1) BAP1 (BRCA1 associated deubiquitinase 1)
(TPDS2) MBD4 (methyl-CpG binding domain 4, DNA glycosylase)
(TPDS3) POT1 (protection of telomeres 1)
(TPDS4) CHEK2 (checkpoint kinase 2)

Pathways
Base excision repair (hsa03410)

Networks
Base excision repair (nt06504)
Telomere length regulation (nt06510)
Epigenetic regulation by Polycomb complexes (nt06523)

The disease described above: Tumor predisposition syndrome
KEGG disease H02624
Category: Cancer

Tumor predisposition syndrome (TPDS) is conferring an increased risk of hereditary, early-onset cancers; predominantly uveal melanoma, malignant mesothelioma, renal cell carcinoma, and BAP1-inactivated melanocytic tumor (BIMT). Germline mutations in the BAP1 gene cause this syndrome. BAP1 is a ubiquitin carboxy-terminal hydrolase that regulates a number of processes including DNA damage repair, cell cycle control, chromatin modification, and the immune response. Recently, it has been reported that germline MBD4 deficiency also causes TPDS. MBD4 encodes a glycosylase involved in base-excision repair.

Classification
Human diseases in ICD-11 classification > 02 Neoplasms > Neoplasms of uncertain behaviour, except of lymphoid, haematopoietic, central nervous system or related tissues > 2F7Y  Neoplasms of uncertain behaviour of other specified site
Pathway-based classification of diseases > Replication, repair and transcription > nt06510  Telomere length regulation
Pathway-based classification of diseases > Replication, repair and transcription > nt06504  Base excision repair
Pathway-based classification of diseases > Cellular process > nt06523  Epigenetic regulation by Polycomb complexes

Cross-references
ICD-11: 2F7Y
OMIM: 614327 619975 615848 609265

References
Louie BH and Kurzrock R. BAP1: Not just a BRCA1-associated protein. Cancer Treat Rev 90:102091 (2020) doi:10.1016/j.ctrv.2020.102091
Abdel-Rahman MH et al. Germline BAP1 mutation predisposes to uveal melanoma, lung adenocarcinoma, meningioma, and other cancers. J Med Genet 48:856-9 (2011) PMID:21941004 [TPDS1]
Palles C et al. Germline MBD4 deficiency causes a multi-tumor predisposition syndrome. Am J Hum Genet 109:953-960 (2022) PMID:35460607 [TPDS2]
Robles-Espinoza CD et al. POT1 loss-of-function variants predispose to familial melanoma. Nat Genet 46:478-481 (2014) PMID:24686849 [TPDS3]
Bell DW et al. Heterozygous germ line hCHK2 mutations in Li-Fraumeni syndrome. Science 286:2528-31 (1999) PMID:10617473 [TPDS4]
